yisK->yisL operon
Bacillus subtilis 168, SubtiWiki

Genes in order:
1. yisK (BSU_10750): oxaloacetate enol-keto tautomerase, modulator of Mbl activity
2. yisL (BSU_10760): unknown

Sigma factor: sigH
Activated by: spo0A
